7-cyano-7-deazaguanine biosynthesis in Clostridium botulinum (strain 657 / Type Ba4)

Class: Purine metabolism

Member: 7-cyano-7-deazaguanine synthase, gene queC (CLJ_B1667), UniProt C3KVW4, EC 6.3.4.20
  7-carboxy-7-carbaguanine + NH4(+) + 2 ATP => 7-cyano-7-carbaguanine + 2 AMP + 2 diphosphate + 2 H(+) [RHEA:27982]
  7-carboxy-7-carbaguanine + ATP + H(+) => 7-carboxyadenylyl-7-carbaguanine + diphosphate [RHEA:85175]
  7-carboxyadenylyl-7-carbaguanine + NH4(+) => 7-amido-7-carbaguanine + AMP + 2 H(+) [RHEA:85179]
  7-amido-7-carbaguanine + ATP => 7-iminomethyladenylyl-7-carbaguanine + diphosphate [RHEA:85183]
  7-iminomethyladenylyl-7-carbaguanine => 7-cyano-7-carbaguanine + AMP + H(+) [RHEA:85187]
  Cofactors: Zn(2+)
  Function: Catalyzes the ATP-dependent conversion of 7-carboxy-7-deazaguanine (CDG) to 7-cyano-7-deazaguanine (preQ(0)).
  Evidence for the pathway: by sequence model
